a lipid X (cpd45013) in ModelSEED biochemistry

formula C14H22NO12PR2, charge -2; SMILES *C[C@@H](O)CC(=O)N[C@H]1[C@@H](OP(=O)([O-])[O-])O[C@H](CO)[C@@H](O)[C@@H]1OC(=O)C[C@H](O)C*

Synonyms: 2-N-[(3R)-3-hydroxyacyl]-3-O-[(3R)-3-hydroxyacyl]-alpha-D-glucosamine 1-phosphate

MetaCyc Lipid-X

Formed in:
- H2O + UDP-2-N,3-O-bis[(3R)-3-hydroxyacyl]-alpha-D-glucosamine <=> 2 H+ + UMP + a lipid X (rxn57614)
Consumed in:
- UDP-2-N,3-O-bis[(3R)-3-hydroxyacyl]-alpha-D-glucosamine + a lipid X <=> UDP + H+ + a lipid A disaccharide (rxn59404)